Organism: Bacillus subtilis 168
Source: DBTBS 4.1

Genes
Genes Synonyms Direction Genome position Function COG ID
yrrR pbpI - 2788913..2790667

 
yrrS
- 2788920..2789621

 

Operon evidence: Genome analysis; SigE drives transcription of both yrrR and yrrS.
Reference:

Promoters

Binding factor Regulation Location Absolute position Binding seq.(cis-element) Experimental evidence
SigE Promoter ND ND ND Wei Y, et al. (2004): RG DB
SigF Promoter -39:+16 2791438..2791492 ATCTGTTTAGCAGCGAAACACCTCGTCCACAATGTGGGTGAGGTGTTTTTTTATG Wang S, et al. (2006): AR, Race-PCR

Terminator

Terminator sequence Absolute position Position from stop codon Free energy [kcal/mol] Downstream of
ATAAACAAAAGCAGCCGGGTTAAAACCGGCTGCTTTTGTTTTAGGCTT
          >>>>>>>>       <<<<<<<<
2788891..2788913
7..29
-18.4
yrrS

Regulated operon: yrrRS
